Ibrexafungerp Predicted Metabolism Pathway new (PW176066)

Organism: Homo sapiens
Category: Metabolic

Proteins:
Cytochrome P450 3A4 (CYP3A4, P08684)

Compounds and other labels in the diagram:
Liver

Summary:
Metabolites of Ibrexafungerp are predicted with biotransformer.

References:
PMID 35536252